Text mining of the figure suggests these Homo sapiens genes: RIPK3, CASP9, MLKL, RIPK1, CASP3, JUN
Text mining of the figure suggests these Mus musculus genes: oh, Ripk3, Casp9, Mlkl, Ripk1, Casp3, Jun

Caption: Cisplatin-induced necrosis requires both innate suppression of the apoptotic pathway and necrosome assembly, including RIPK1, RIPK3 and MLKL, through autocrine production of TNFα. The blue ellipses represent the downregulated proteins, and the orange ellipses represent the up-regulated proteins.
Paper: Receptor Interactive Protein Kinase 3 Promotes Cisplatin-Triggered Necrosis in Apoptosis-Resistant Esophageal Squamous Cell Carcinoma Cells. Yang Xu, et al. PLoS One. 2014;9(6):e100127. PMC4069059, F7
Pathway figure: Receptor Interactive Protein Kinase 3 Promotes Cisplatin-Triggered Necrosis in Apoptosis-Resistant Esophageal Squamous Cell Carcinoma Cells
